Methylglyoxal Metabolism in Acetobacter tropicalis
Subsystem of Ankrah2021 - Genome scale metabolic model of Drosophila gut microbe Acetobacter tropicalis (BioModels MODEL2002040004), a genome-scale metabolic model of Acetobacter tropicalis. It holds 5 reactions and 6 genes.

1. Aldose reductase (methylglyoxal), EC 1.1.1, 1.1.1.-
   H+ + Methylglyoxal + NADPH => Acetol + NADP+  (cytoplasm)
   Genes: AtDm6_1442

2. D-Lactaldehyde:NAD+ 1-oxidoreductase, EC 1.1.1.21
   H+ + Methylglyoxal + NADH => D-Lactaldehyde + NAD+  (cytoplasm)
   Genes: AtDm6_0479

3. L-Lactaldehyde:NADP+ 1-oxidoreductase, EC 1.1.1.21
   H+ + Methylglyoxal + NADPH => L-Lactaldehyde + NADP+  (cytoplasm)
   Genes: AtDm6_0479

4. Lactoylglutathione lyase, EC 4.4.1.5
   Reduced glutathione + Methylglyoxal => (R)-S-Lactoylglutathione  (cytoplasm)
   Genes: AtDm6_0717 or AtDm6_2077 or AtDm6_0190

5. Hydroxyacylglutathione hydrolase, EC 3.1.2.6
   H2O + (R)-S-Lactoylglutathione => Reduced glutathione + H+ + D-Lactate  (cytoplasm)
   Genes: AtDm6_1380

Genes: AtDm6_0717, AtDm6_2077, AtDm6_0190, AtDm6_1380, AtDm6_1442, AtDm6_0479